Pathway figure: Regulatory pathway of GR
Paper: Glucocorticoid Treatment in Acute Respiratory Distress Syndrome: An Overview on Mechanistic Insights and Clinical Benefit. Jinquan Zhang, et al. Int J Mol Sci. 2023 Aug;24(15). PMC10418884, F10
Possible Homo sapiens genes, matched automatically to the figure's text: GC, SRC, NEB

Caption: The regulatory pathway of GR. Cav−1: caveolin−1; Src: steroid receptor coactivator; STAT: signal transducer and activator of transcription; BTM: Basal transcription machinery; GR regulates gene expression through three mechanisms. (a) Direct-activated GR binds directly to GREs or ngREs on DNA; (b) Tethering—GR acts by bundling with other DNA−binding transcription factors; (c) Composite—GR binds directly to DNA and interacts with adjacent DNA-binding transcription factors
